EC 7.2.2.6: P-type K(+) transporter

Other names: K(+)-importing ATPase; K(+)-transporting ATPase; potassium-importing ATPase
Class: Translocases (EC 7.-.-.-) > Catalysing the translocation of inorganic cations (EC 7.2.-.-) > Linked to the hydrolysis of a nucleoside triphosphate (EC 7.2.2.-)
Reaction catalysed:
- K(+)(out) + ATP + H2O = K(+)(in) + ADP + phosphate + H(+)
Rhea reactions: K(+)(out) + ATP + H2O = K(+)(in) + ADP + phosphate + H(+) (RHEA:16777)
Comments:
- A P-type ATPase that undergoes covalent phosphorylation during the transport cycle.
- A bacterial enzyme that is involved in K(+) import.
- The probable stoichiometry is one ion per ATP hydrolyzed.
- Formerly EC 3.6.3.12.

Swiss-Prot proteins (121 in 116 organisms):
- Agrobacterium fabrum (strain C58 / ATCC 33970) (Agrobacterium tumefaciens (strain C58)): kdpB (Q8U9D9)
- Anabaena sp. (strain L31): kdpB (Q9R6X1)
- Bacillus anthracis (strain CDC 684 / NRRL 3495): kdpB (C3LF99)
- Bacillus cereus (strain 03BB102): kdpB (C1EYK0)
- Bacillus cereus (strain AH187): kdpB (B7HWG1)
- Bacillus cereus (strain AH820): kdpB (B7JRB8)
- Bacillus cereus (strain ATCC 14579 / DSM 31 / CCUG 7414 / JCM 2152 / NBRC 15305 / NCIMB 9373 / NCTC 2599 / NRRL B-3711): kdpB (Q81HQ0)
- Bacillus cereus (strain B4264): kdpB (B7HDF9)
- Bacillus cereus (strain G9842): kdpB (B7II09)
- Bacillus cereus (strain ZK / E33L): kdpB (Q63FR0)
- Bacillus cytotoxicus (strain DSM 22905 / CIP 110041 / 391-98 / NVH 391-98): kdpB (A7GLG4)
- Bacillus mycoides (strain KBAB4) (Bacillus weihenstephanensis): kdpB (A9VFM1)
- Bacillus thuringiensis (strain Al Hakam): kdpB (A0RA13)
- Bacillus thuringiensis subsp. konkukian (strain 97-27): kdpB (Q6HN78)
- Caldanaerobacter subterraneus subsp. tengcongensis (strain DSM 15242 / JCM 11007 / NBRC 100824 / MB4) (Thermoanaerobacter tengcongensis): kdpB (Q8R8I6)
- Caulobacter vibrioides (strain ATCC 19089 / CIP 103742 / CB 15) (Caulobacter crescentus): kdpB (Q9A7X7)
- Clostridium acetobutylicum (strain ATCC 824 / DSM 792 / JCM 1419 / IAM 19013 / LMG 5710 / NBRC 13948 / NRRL B-527 / VKM B-1787 / 2291 / W): kdpB (O32328)
- Clostridium botulinum (strain Alaska E43 / Type E3): kdpB (B2V2P3)
- Clostridium botulinum (strain Eklund 17B / Type B): kdpB (B2TMJ2)
- Clostridium perfringens (strain ATCC 13124 / DSM 756 / JCM 1290 / NCIMB 6125 / NCTC 8237 / Type A): kdpB (Q0TRT3)
- Dechloromonas aromatica (strain RCB): kdpB (Q47H39)
- Deinococcus radiodurans (strain ATCC 13939 / DSM 20539 / JCM 16871 / CCUG 27074 / LMG 4051 / NBRC 15346 / NCIMB 9279 / VKM B-1422 / R1): kdpB (Q9RZP0)
- Enterobacter sp. (strain 638): kdpB (A4W860)
- Enterococcus faecalis (strain ATCC 700802 / V583): kdpB (Q8KU73)
- Erwinia tasmaniensis (strain DSM 17950 / CFBP 7177 / CIP 109463 / NCPPB 4357 / Et1/99): kdpB (B2VJK3)
- Escherichia coli (strain 55989 / EAEC): kdpB (B7LAA4)
- Escherichia coli (strain ATCC 8739 / DSM 1576 / NBRC 3972 / NCIMB 8545 / WDCM 00012 / Crooks): kdpB (B1IY32)
- Escherichia coli (strain K12 / DH10B): kdpB (B1X6M8)
- Escherichia coli (strain K12 / MC4100 / BW2952): kdpB (C4ZWH3)
- Escherichia coli (strain K12): kdpB (P03960)
- Escherichia coli (strain SE11): kdpB (B6HYQ5)
- Escherichia coli (strain SMS-3-5 / SECEC): kdpB (B1LLE1)
- Escherichia coli (strain UTI89 / UPEC): kdpB (Q1REM0)
- Escherichia coli O127:H6 (strain E2348/69 / EPEC): kdpB (B7UKX6)
- Escherichia coli O139:H28 (strain E24377A / ETEC): kdpB (A7ZJ80)
- Escherichia coli O157:H7: kdpB (Q8X9F9)
- Escherichia coli O157:H7 (strain EC4115 / EHEC): kdpB (B5YQN9)
- Escherichia coli O17:K52:H18 (strain UMN026 / ExPEC): kdpB (B7N9U0)
- Escherichia coli O1:K1 / APEC: kdpB (A1A8W1)
- Escherichia coli O45:K1 (strain S88 / ExPEC): kdpB (B7MFW2)
- Escherichia coli O6:H1 (strain CFT073 / ATCC 700928 / UPEC): kdpB (Q8FJV4)
- Escherichia coli O6:K15:H31 (strain 536 / UPEC): kdpB (Q0TJY9)
- Escherichia coli O7:K1 (strain IAI39 / ExPEC): kdpB (B7NMQ0)
- Escherichia coli O8 (strain IAI1): kdpB (B7M5L3)
- Escherichia coli O81 (strain ED1a): kdpB (B7MPK0)
- Escherichia coli O9:H4 (strain HS): kdpB (A7ZXV8)
- Escherichia fergusonii (strain ATCC 35469 / DSM 13698 / CCUG 18766 / IAM 14443 / JCM 21226 / LMG 7866 / NBRC 102419 / NCTC 12128 / CDC 0568-73): kdpB (B7LKR7)
- Halobacterium salinarum (strain ATCC 29341 / DSM 671 / R1): kdpB (B0R9M0)
- Halobacterium salinarum (strain ATCC 700922 / JCM 11081 / NRC-1) (Halobacterium halobium): kdpB (P57699)
- Hydrogenobaculum sp. (strain Y04AAS1): kdpB (B4U8E4)
- Klebsiella pneumoniae subsp. pneumoniae (strain ATCC 700721 / MGH 78578): kdpB (A6T6D8)
- Klebsiella variicola (strain 342) (Klebsiella pneumoniae): kdpB (B5XZE9)
- Leptospira interrogans serogroup Icterohaemorrhagiae serovar Lai (strain 56601): kdpB (P59219)
- Leptospira interrogans serogroup Icterohaemorrhagiae serovar copenhageni (strain Fiocruz L1-130): kdpB (Q72TM6)
- Listeria innocua serovar 6a (strain ATCC BAA-680 / CLIP 11262): kdpB1 (Q927G0), kdpB2 (Q926K7)
- Listeria monocytogenes serotype 4a (strain HCC23): kdpB (B8DAW1)
- Listeria monocytogenes serotype 4b (strain CLIP80459): kdpB (C1KZN5)
- Listeria monocytogenes serotype 4b (strain F2365): kdpB (Q71W90)
- Listeria monocytogenes serovar 1/2a (strain ATCC BAA-679 / EGD-e): kdpB (Q8Y3Z7)
- Listeria welshimeri serovar 6b (strain ATCC 35897 / DSM 20650 / CCUG 15529 / CIP 8149 / NCTC 11857 / SLCC 5334 / V8): kdpB (A0AM16)
- Mesorhizobium japonicum (strain LMG 29417 / CECT 9101 / MAFF 303099) (Mesorhizobium loti (strain MAFF 303099)): kdpB (Q98GX6)
- Mycobacterium bovis (strain ATCC BAA-935 / AF2122/97): kdpB (P63682)
- Mycobacterium tuberculosis (strain ATCC 25618 / H37Rv): kdpB (P9WPU3)
- Mycobacterium tuberculosis (strain CDC 1551 / Oshkosh): kdpB (P9WPU2)
- Myxococcus xanthus: kdpB (Q93MV5)
- Nostoc sp. (strain PCC 7120 / SAG 25.82 / UTEX 2576): kdpB1 (Q8YPE9), kdpB2 (Q8YSD5)
- Photorhabdus laumondii subsp. laumondii (strain DSM 15139 / CIP 105565 / TT01) (Photorhabdus luminescens subsp. laumondii): kdpB (Q7N6W6)
- Polynucleobacter asymbioticus (strain DSM 18221 / CIP 109841 / QLW-P1DMWA-1) (Polynucleobacter necessarius subsp. asymbioticus): kdpB (A4SZG8)
- Pseudomonas aeruginosa (strain ATCC 15692 / DSM 22644 / CIP 104116 / JCM 14847 / LMG 12228 / 1C / PRS 101 / PAO1): kdpB (P57698)
- Ralstonia nicotianae (strain ATCC BAA-1114 / GMI1000) (Ralstonia solanacearum): kdpB (Q8XU11)
- Rhizobium meliloti (strain 1021) (Ensifer meliloti) (Sinorhizobium meliloti): kdpB (Q92XJ0)
- Salmonella agona (strain SL483): kdpB (B5EZE3)
- Salmonella choleraesuis (strain SC-B67): kdpB (Q57RN0)
- Salmonella dublin (strain CT_02021853): kdpB (B5FNE0)
- Salmonella enteritidis PT4 (strain P125109): kdpB (B5QWE9)
- Salmonella gallinarum (strain 287/91 / NCTC 13346): kdpB (B5R670)
- Salmonella heidelberg (strain SL476): kdpB (B4TBA6)
- Salmonella newport (strain SL254): kdpB (B4SZB1)
- Salmonella paratyphi A (strain AKU_12601): kdpB (B5BCA4)
- Salmonella paratyphi A (strain ATCC 9150 / SARB42): kdpB (Q5PCJ7)
- Salmonella paratyphi B (strain ATCC BAA-1250 / SPB7): kdpB (A9MUE0)
- Salmonella schwarzengrund (strain CVM19633): kdpB (B4TQ22)
- Salmonella typhi: kdpB (Q8Z8E5)
- Salmonella typhimurium (strain LT2 / SGSC1412 / ATCC 700720): kdpB (Q8ZQW2)
- Serratia proteamaculans (strain 568): kdpB (A8GB61)
- Shigella boydii serotype 18 (strain CDC 3083-94 / BS512): kdpB (B2TTJ7)
- Shigella boydii serotype 4 (strain Sb227): kdpB (Q324L0)
- Shigella sonnei (strain Ss046): kdpB (Q3Z4A6)
- Staphylococcus aureus (strain COL): kdpB (Q5HEC4)
- Staphylococcus aureus (strain MRSA252): kdpB1 (Q6GKN3), kdpB2 (Q6GEZ7)
- Staphylococcus aureus (strain MSSA476): kdpB (Q6G7N3)
- Staphylococcus aureus (strain MW2): kdpB (Q8NVI2)
- Staphylococcus aureus (strain Mu50 / ATCC 700699): kdpB1 (P0A007), kdpB2 (P63683)
- Staphylococcus aureus (strain N315): kdpB1 (P0A008), kdpB2 (P63684)
- Staphylococcus aureus (strain Newman): kdpB (A6QIS1)
- Staphylococcus aureus (strain USA300 / TCH1516): kdpB (A8Z4X9)
- Staphylococcus aureus (strain bovine RF122 / ET3-1): kdpB (Q2YUH7)
- Staphylococcus epidermidis (strain ATCC 35984 / DSM 28319 / BCRC 17069 / CCUG 31568 / BM 3577 / RP62A): kdpB (Q5HK64)
- Staphylococcus haemolyticus (strain JCSC1435): kdpB (Q4LAI2)
- Streptomyces coelicolor (strain ATCC BAA-471 / A3(2) / M145): kdpB (Q9X8Z9)
- Synechocystis sp. (strain ATCC 27184 / PCC 6803 / Kazusa): kdpB (P73867)
- Thermoplasma acidophilum (strain ATCC 25905 / DSM 1728 / JCM 9062 / NBRC 15155 / AMRC-C165): kdpB (P57700)
- Thermoplasma volcanium (strain ATCC 51530 / DSM 4299 / JCM 9571 / NBRC 15438 / GSS1): kdpB (Q97BF6)
- Tolumonas auensis (strain DSM 9187 / NBRC 110442 / TA 4): kdpB (C4LDL7)
- Xanthomonas campestris pv. campestris (strain ATCC 33913 / DSM 3586 / NCPPB 528 / LMG 568 / P 25): kdpB (Q8PCM1)
- Xanthomonas citri pv. citri (strain 306): kdpB (Q8PPC9)
- Yersinia enterocolitica serotype O:8 / biotype 1B (strain NCTC 13174 / 8081): kdpB (A1JQS2)
- Yersinia pestis: kdpB (Q8ZD97)
- Yersinia pestis (strain Pestoides F): kdpB (A4TL06)
- Yersinia pestis bv. Antiqua (strain Angola): kdpB (A9R3X3)
- Yersinia pestis bv. Antiqua (strain Antiqua): kdpB (Q1C586)
- Yersinia pestis bv. Antiqua (strain Nepal516): kdpB (Q1CKH2)
- Yersinia pseudotuberculosis serotype I (strain IP32953): kdpB (Q667S4)
- Yersinia pseudotuberculosis serotype IB (strain PB1/+): kdpB (B2KA78)
- Yersinia pseudotuberculosis serotype O:1b (strain IP 31758): kdpB (A7FFQ9)
- Yersinia pseudotuberculosis serotype O:3 (strain YPIII): kdpB (B1JR96)
